SBML model, repository sybila/biodivine-boolean-models: Mapk red2 12 06 2013

Model Generated by GINsim on 19 June 2013 18:53:29 CEST, by removing the following nodes: PKC, FOXO3, ATF2, FRS2, AP1, p14, MDM2, DUSP1, FOS, MTK1, ATM, JNK, SOS, RSK, MYC, CREB, JUN, ELK1, MAP3K1_3, GAB1, SMAD, PTEN, TAOK, p70, PDK1, MAX, TAK1, MSK, SPRY, GADD45, BCL2, PPP2CA, MEK1_2, PLCG, TGFBR
Logical model representing MAPK cascades activation following EGFR, FGFR3, TGFBR and DNA damage stimuli. Proliferation, Apoptosis and Growth arrest outputs (in blue) provide a readout of the contributions of the three main MAPK pathways (ERK, p38, JNK) to cell fate decision. Input signals are emphasised in pink, whereas the reference MAPK are emphasised in lila.


Species
- EGFR_stimulus: levels 0-1; fixed
- FGFR3_stimulus: levels 0-1; fixed
- TGFBR_stimulus: levels 0-1; fixed
- DNA_damage: levels 0-1; fixed
- Apoptosis: levels 0-1
- Growth_Arrest: levels 0-1
- Proliferation: levels 0-1
- ERK: levels 0-1
- p38: levels 0-1
- p53: levels 0-1
- p21: levels 0-1
- EGFR: levels 0-1
- FGFR3: levels 0-1
- GRB2: levels 0-1
- AKT: levels 0-1
- RAF: levels 0-1
- PI3K: levels 0-1
- RAS: levels 0-1

Logical rules
- Apoptosis: level 1 if TGFBR_stimulus = 0 and DNA_damage = 0 and ERK = 0 and p38 = 0 and p53 = 1 and AKT = 0 or TGFBR_stimulus = 0 and DNA_damage = 0 and ERK = 0 and p38 = 1 and p53 = 1 and AKT = 0 and RAS = 1 or TGFBR_stimulus = 0 and DNA_damage = 1 and ERK = 0 and p53 = 1 and AKT = 0 or TGFBR_stimulus = 1 and ERK = 0 and p53 = 1 and AKT = 0; otherwise 0
   inputs: TGFBR_stimulus (activates), DNA_damage (activates), ERK (inhibits), p38 (inhibits), p53 (activates), AKT (inhibits), RAS (activates)
- Growth_Arrest: level 1 if p21 = 1; otherwise 0
   inputs: p21 (activates)
- Proliferation: level 1 if ERK = 1 and p38 = 0 and p21 = 0 and AKT = 1 and PI3K = 1 or ERK = 1 and p38 = 1 and p21 = 0 and PI3K = 1; otherwise 0
   inputs: ERK (activates), p38 (activates), p21 (inhibits), AKT (activates), PI3K (activates)
- ERK: level 1 if TGFBR_stimulus = 0 and DNA_damage = 0 and ERK = 0 and p38 = 0 and p53 = 0 and RAF = 1 and RAS = 0 or TGFBR_stimulus = 0 and DNA_damage = 0 and ERK = 1 and p38 = 0 and p53 = 0 and RAF = 0 and RAS = 1 or TGFBR_stimulus = 0 and DNA_damage = 0 and ERK = 1 and p38 = 0 and p53 = 0 and RAF = 1 or TGFBR_stimulus = 0 and DNA_damage = 0 and ERK = 1 and p38 = 0 and p53 = 1 and RAF = 1 and RAS = 0 or TGFBR_stimulus = 0 and DNA_damage = 1 and ERK = 1 and p38 = 0 and p53 = 0 and RAF = 1 and RAS = 0; otherwise 0
   inputs: TGFBR_stimulus (inhibits), DNA_damage (inhibits), ERK (activates), p38 (inhibits), p53 (inhibits), RAF (activates), RAS (dual effect)
- p38: level 1 if TGFBR_stimulus = 0 and DNA_damage = 0 and ERK = 0 and p38 = 0 and p53 = 0 and RAS = 1 or TGFBR_stimulus = 0 and DNA_damage = 0 and ERK = 0 and p38 = 0 and p53 = 1 or TGFBR_stimulus = 0 and DNA_damage = 0 and ERK = 0 and p38 = 1 and p53 = 1 and RAS = 1 or TGFBR_stimulus = 0 and DNA_damage = 0 and ERK = 1 and p53 = 1 and RAS = 1 or TGFBR_stimulus = 0 and DNA_damage = 1 and ERK = 0 and p38 = 0 or TGFBR_stimulus = 0 and DNA_damage = 1 and ERK = 0 and p38 = 1 and p53 = 0 and RAS = 1 or TGFBR_stimulus = 0 and DNA_damage = 1 and ERK = 0 and p38 = 1 and p53 = 1 or TGFBR_stimulus = 0 and DNA_damage = 1 and ERK = 1 and p53 = 0 and RAS = 1 or TGFBR_stimulus = 0 and DNA_damage = 1 and ERK = 1 and p53 = 1 or TGFBR_stimulus = 1; otherwise 0
   inputs: TGFBR_stimulus (activates), DNA_damage (activates), ERK (inhibits), p38 (inhibits), p53 (activates), RAS (activates)
- p53: level 1 if DNA_damage = 0 and p38 = 1 or DNA_damage = 1 and ERK = 0 and p38 = 0 and p53 = 0 and AKT = 0 or DNA_damage = 1 and ERK = 0 and p38 = 1 or DNA_damage = 1 and ERK = 1 and p38 = 0 and p53 = 0 or DNA_damage = 1 and ERK = 1 and p38 = 0 and p53 = 1 and AKT = 1 or DNA_damage = 1 and ERK = 1 and p38 = 1; otherwise 0
   inputs: DNA_damage (activates), ERK (activates), p38 (activates), p53 (inhibits), AKT (dual effect)
- p21: level 1 if p53 = 1 and AKT = 0; otherwise 0
   inputs: p53 (activates), AKT (inhibits)
- EGFR: level 1 if EGFR_stimulus = 0 and ERK = 1 and EGFR = 0 and FGFR3 = 0 and GRB2 = 0 or EGFR_stimulus = 1 and EGFR = 0 and FGFR3 = 0 and GRB2 = 0; otherwise 0
   inputs: EGFR_stimulus (activates), ERK (activates), EGFR (inhibits), FGFR3 (inhibits), GRB2 (inhibits)
- FGFR3: level 1 if FGFR3_stimulus = 1 and EGFR = 0 and FGFR3 = 0 and GRB2 = 0; otherwise 0
   inputs: FGFR3_stimulus (activates), EGFR (inhibits), FGFR3 (inhibits), GRB2 (inhibits)
- GRB2: level 1 if TGFBR_stimulus = 0 and ERK = 0 and EGFR = 0 and FGFR3 = 1 and GRB2 = 0 or TGFBR_stimulus = 0 and ERK = 0 and EGFR = 1 or TGFBR_stimulus = 0 and ERK = 1 and EGFR = 1 or TGFBR_stimulus = 1; otherwise 0
   inputs: TGFBR_stimulus (activates), ERK (inhibits), EGFR (activates), FGFR3 (activates), GRB2 (inhibits)
- AKT: level 1 if p53 = 0 and PI3K = 1; otherwise 0
   inputs: p53 (inhibits), PI3K (activates)
- RAF: level 1 if ERK = 0 and EGFR = 0 and FGFR3 = 0 and AKT = 0 and RAS = 1 or ERK = 0 and EGFR = 0 and FGFR3 = 1 and AKT = 0 or ERK = 0 and EGFR = 1 and AKT = 0; otherwise 0
   inputs: ERK (inhibits), EGFR (activates), FGFR3 (activates), AKT (inhibits), RAS (activates)
- PI3K: level 1 if GRB2 = 0 and PI3K = 1 or GRB2 = 1; otherwise 0
   inputs: GRB2 (activates), PI3K (activates)
- RAS: level 1 if ERK = 0 and EGFR = 0 and FGFR3 = 0 and GRB2 = 1 or ERK = 0 and EGFR = 0 and FGFR3 = 1 or ERK = 0 and EGFR = 1 or ERK = 1 and EGFR = 0 and FGFR3 = 1 or ERK = 1 and EGFR = 1; otherwise 0
   inputs: ERK (inhibits), EGFR (activates), FGFR3 (activates), GRB2 (activates)